Curated chemical-gene interactions, Comparative Toxicogenomics Database
Organism: Bos taurus

The compound results in increased expression of mRNA:
- EIF2AK2, IFNB1, ISG15, MX1, OAS1, RIGI (PMID 26418342)

The compound results in increased secretion of protein:
- IFNB1 (PMID 26418342)
- IL10 (PMID 14678198)

Interactions in context:
- EHMT2 protein affects the reaction [the compound results in increased expression of EIF2AK2 mRNA] (PMID 26418342)
- EHMT2 protein affects the reaction [the compound results in increased expression of ISG15 mRNA] (PMID 26418342)
- EHMT2 protein affects the reaction [the compound results in increased expression of MX1 mRNA] (PMID 26418342)
- EHMT2 protein affects the reaction [the compound results in increased expression of OAS1 mRNA] (PMID 26418342)
- UNC 0638 promotes the reaction [the compound results in increased expression of EIF2AK2 mRNA] (PMID 26418342)
- [UNC 0638 co-treated with the compound] results in increased activity of IFNB1 protein (PMID 26418342)
- UNC 0638 promotes the reaction [the compound results in increased expression of IFNB1 mRNA] (PMID 26418342)
- UNC 0638 promotes the reaction [the compound results in increased secretion of IFNB1 protein] (PMID 26418342)
- IFNG protein inhibits the reaction [the compound results in increased secretion of IL10 protein] (PMID 14678198)
- UNC 0638 promotes the reaction [the compound results in increased expression of ISG15 mRNA] (PMID 26418342)
- UNC 0638 promotes the reaction [the compound results in increased expression of MX1 mRNA] (PMID 26418342)
- UNC 0638 promotes the reaction [the compound results in increased expression of OAS1 mRNA] (PMID 26418342)
- UNC 0638 promotes the reaction [the compound results in increased expression of RIGI mRNA] (PMID 26418342)

Compound: Poly I-C (MeSH D011070)
